Ortholog: TBC1 domain family member 6
KEGG ortholog K19953
Symbol: GRTP1, TBC1D6, MSB3_4

Functional classification:
- KEGG Orthology (KO) > Brite Hierarchies > Protein families: genetic information processing > Membrane trafficking
- Membrane trafficking > Exocytosis > Small GTPases and associated proteins > Rab associated proteins

Genes in model organisms:
- Homo sapiens (human): GRTP1
- Mus musculus (house mouse): Grtp1
- Drosophila melanogaster (fruit fly): CG5916
- Caenorhabditis elegans (nematode): tbc-6
- Saccharomyces cerevisiae (budding yeast): MSB3, MSB4
- Rattus norvegicus (rat): Grtp1
- Danio rerio (zebrafish): grtp1a, grtp1b
- Schizosaccharomyces pombe (fission yeast): gyp3

Cross-references:
- COG: COG5210
- GO: 0005096 0017137

References:
- Gao XD et al. The GAP activity of Msb3p and Msb4p for the Rab GTPase Sec4p is required for efficient exocytosis and actin organization. J Cell Biol 162:635-46 (2003) doi:10.1083/jcb.200302038
